Scheme of molecular mechanisms of PACAP enhanced YAP expression/function through PKA-CREB signaling
Pituitary Adenylate Cyclase-Activating Polypeptides Prevent Hepatocyte Damage by Promoting Yes-associated Protein in Liver Ischemia/Reperfusion Injury. Yuan Liu, et al. Transplantation. ;103(8):1639-1648. PMC6668364, F7

Scheme of molecular mechanisms of PACAP enhanced YAP expression/function through PKA-CREB signaling. PACAP binding to its receptors on hepatocytes triggers PKA-CREB pathway, which directly promotes YAP transcription, and downstream anti-oxidative/regenerative programs (MnSOD, catalase, GSHPxs, ctgf and cyr61).

Automatic matches of the figure's words to Homo sapiens gene names (unchecked): ADCYAP1, MZB1, PRKAR1A, PRKAR1B, PRKAR2A, PRKAR2B, PRKACA, PRKACB, PRKACG, CREB1, CREB3, CREB5, CREB3L1, CREB3L2, CREB3L3, CREB3L4, CREM, ATF1, ATF2, YAP1, SOD2, TEAD1, TEAD2, TEAD3, TEAD4, CCN2, CREBBP, EIF4E, OPN1LW, PAG1, PCBP4
